Olfr342 (MGI:MGI:3030176)
GO-CAM causal activity model. Organism: Mus musculus.

Annotated activities:
- Or1j14 acts causally upstream of or within G protein-coupled receptor signaling pathway [sequence alignment: PMID 14611657]
- Or1j14 acts causally upstream of or within sensory perception of smell [sequence alignment: PMID 14611657]
- Or1j14 has olfactory receptor activity [sequence alignment: PMID 14611657]
Other statements:
- Or1j14 (located in membrane) [sequence alignment: PMID 14611657]